novel protein kinase C epsilon type
KEGG ortholog K18050
Symbol: PRKCE
EC: 2.7.11.13

Pathways
cGMP-PKG signaling pathway (map04022)
Sphingolipid signaling pathway (map04071)
Vascular smooth muscle contraction (map04270)
Apelin signaling pathway (map04371)
Tight junction (map04530)
Fc gamma R-mediated phagocytosis (map04666)
Inflammatory mediator regulation of TRP channels (map04750)
Aldosterone synthesis and secretion (map04925)
Type II diabetes mellitus (map04930)
Insulin resistance (map04931)
AGE-RAGE signaling pathway in diabetic complications (map04933)
Shigellosis (map05131)
MicroRNAs in cancer (map05206)

Functional classification
KEGG Orthology (KO) > Brite Hierarchies > Protein families: metabolism > Protein kinases
Enzymes > 2. Transferases > 2.7  Transferring phosphorus-containing groups > 2.7.11  Protein-serine/threonine kinases > 2.7.11.13  protein kinase C
Protein kinases > Serine/threonine kinases: AGC group > PKC family [OT]

Genes in model organisms
Homo sapiens (human): PRKCE
Mus musculus (house mouse): Prkce
Drosophila melanogaster (fruit fly): Pkc98E
Caenorhabditis elegans (nematode): pkc-1
Rattus norvegicus (rat): Prkce
Danio rerio (zebrafish): prkcea, prkceb

Cross-references
GO: 0004699

References
Schaap D et al. Unique substrate specificity and regulatory properties of PKC-epsilon: a rationale for diversity. FEBS Lett 243:351-7 (1989) PMID:2917656
